Repeated Cis-Regulatory Tuning of a Metabolic Bottleneck Gene during Evolution
Repeated Cis-Regulatory Tuning of a Metabolic Bottleneck Gene during Evolution. Meihua Christina Kuang, et al. Mol Biol Evol. 2018 Aug;35(8):1968-1981. PMC6063270, F6

The solutions to tune GAL network activities are limited by pleiotropic constraints on a metabolic bottleneck that integrates flux from multiple pathways. Metabolic flux from the Leloir/GAL pathway to glycolysis is controlled by the activity of the bottleneck gene(s) PGM1/2, which encode enzyme(s) that catalyze the interconversion of glucose-1-phosphate and glucose-6-phosphate. Unlike the rest of the GAL pathway, the activity encoded by PGM1/2 is evolutionarily constrained by at least four converging metabolic pathways, including the GAL pathway, glycogen biosynthesis, trehalose biosynthesis, and pentose phosphate pathway (PPP). The left panel shows the scenario without the Gal4-binding sites, such as in S. cerevisiae and V. polyspora. The right panel shows how a “cis dial” regulating PGM1/2 (with a varying number of Gal4-binding sites) is able to bypass the pleiotropic constraints to specifically increase flux from the GAL pathway to glycolysis in response to galactose, such as in S. uvarum and L. kluyveri.

Text mining of the figure suggests these Homo sapiens genes: GAL, PGM1, PGM2
